Reaction: H2O + Glycyl-glycyl-L-alanine <-> Glycine + Glycyl-L-alanine (SABIO-RK)

Lactococcus lactis subsp. lactis: tripeptide aminopeptidase (EC 3.4.11.4).
  - Glycyl-glycyl-L-alanine + H2O => Glycine + Glycyl-L-alanine; rate law Michaelis-Menten; pH 7.5, 37 °C; Km(Glycyl-glycyl-L-alanine) 0.000819 ± 0.00037 M, concentration(Glycyl-glycyl-L-alanine) 0.00057 to 0.002 M, concentration(unknown compound) 0.002067 katal g^-1, kcat 399 ± 73 s^-1, kcat/Km(Glycyl-glycyl-L-alanine) 4.87e+05 M^-1 s^-1
  - Glycyl-glycyl-L-alanine + H2O => Glycyl-L-alanine + Glycine; rate law Michaelis-Menten; pH 7.5, 37 °C; concentration(unknown compound) 0.002067 katal g^-1, concentration(Zn2+) 0.001 M, concentration(Glycyl-glycyl-L-alanine) 0.00057 to 0.002 M, Km(Glycyl-glycyl-L-alanine) 0.000952 ± 0.00015 M, kcat/Km(Glycyl-glycyl-L-alanine) 5e+05 M^-1 s^-1, kcat 476 ± 48 s^-1
  - H2O + Glycyl-glycyl-L-alanine => Glycyl-L-alanine + Glycine; rate law Michaelis-Menten; pH 7.5, 37 °C; concentration(Glycyl-glycyl-L-alanine) 0.00057 to 0.002 M, Km(Glycyl-glycyl-L-alanine) 0.000461 ± 5.9e-05 M, concentration(Co2+) 0.001 M, kcat/Km(Glycyl-glycyl-L-alanine) 6.99e+05 M^-1 s^-1, kcat 322 ± 13 s^-1, concentration(unknown compound) 0.002067 katal g^-1
  - Glycyl-glycyl-L-alanine + H2O => Glycyl-L-alanine + Glycine; rate law Michaelis-Menten; pH 7.5, 37 °C; kcat/Km(Glycyl-glycyl-L-alanine) 3.62e+05 M^-1 s^-1, Km(Glycyl-glycyl-L-alanine) 0.00135 ± 0.00056 M, concentration(unknown compound) 0.002067 katal g^-1, concentration(Mn2+) 0.001 M, kcat 489 ± 105 s^-1, concentration(Glycyl-glycyl-L-alanine) 0.00057 to 0.002 M